arachidonate 15-lipoxygenase
KEGG ortholog K00460
Symbol: ALOX15
EC: 1.13.11.33

## Reactions catalysed
Arachidonate + Oxygen <=> 15(S)-HPETE (R01593)
Linoleate + Oxygen <=> (9Z,11E)-(13S)-13-Hydroperoxyoctadeca-9,11-dienoic acid (R03626)

## Pathways
Arachidonic acid metabolism (map00590)
Linoleic acid metabolism (map00591)
Metabolic pathways (map01100)
Efferocytosis (map04148)
Ferroptosis (map04216)
Necroptosis (map04217)
Serotonergic synapse (map04726)

## Functional classification
Enzymes > 1. Oxidoreductases > 1.13  Acting on single donors with incorporation of molecular oxygen (oxygenases) > 1.13.11  With incorporation of two atoms of oxygen > 1.13.11.33  arachidonate 15-lipoxygenase

## Genes in model organisms
Homo sapiens (human): ALOX15
Mus musculus (house mouse): Alox15
Rattus norvegicus (rat): Alox15

## Cross-references
GO: 0050473

## References
Kuhn H et al. Mammalian arachidonate 15-lipoxygenases structure, function, and biological implications. Prostaglandins Other Lipid Mediat 68-69:263-90 (2002) doi:10.1016/S0090-6980(02)00035-7
Sigal E et al. Molecular cloning and primary structure of human 15-lipoxygenase. Biochem Biophys Res Commun 157:457-64 (1988) PMID:3202857
